Protein lipoylation via endogenous pathway in Chloroflexus aurantiacus (strain ATCC 29366 / DSM 635 / J-10-fl)

Class: Protein modification

Sub-pathway: protein N(6)-(lipoyl)lysine from octanoyl-[acyl-carrier-protein]
Step 1 of 2: Octanoyltransferase, gene lipB (Caur_2835), UniProt A9WKF8, EC 2.3.1.181
  octanoyl-[ACP] + L-lysyl-[protein] = N(6)-octanoyl-L-lysyl-[protein] + holo-[ACP] + H(+) [RHEA:17665]
  Location: Cytoplasm
  Function: Catalyzes the transfer of endogenously produced octanoic acid from octanoyl-acyl-carrier-protein onto the lipoyl domains of lipoate-dependent enzymes. Lipoyl-ACP can also act as a substrate although octanoyl-ACP is likely to be the physiological substrate.
  Evidence for the pathway: by sequence model
Step 2 of 2: Lipoyl synthase, gene lipA (Caur_2839), UniProt A9WEM1, EC 2.8.1.8
  [[Fe-S] cluster scaffold protein carrying a second [4Fe-4S](2+) cluster] + N(6)-octanoyl-L-lysyl-[protein] + 2 oxidized [2Fe-2S]-[ferredoxin] + 2 S-adenosyl-L-methionine + 4 H(+) = [[Fe-S] cluster scaffold protein] + N(6)-[(R)-dihydrolipoyl]-L-lysyl-[protein] + 4 Fe(3+) + 2 hydrogen sulfide + 2 5'-deoxyadenosine + 2 L-methionine + 2 reduced [2Fe-2S]-[ferredoxin] [RHEA:16585]
  Cofactors: [4Fe-4S] cluster
  Location: Cytoplasm
  Evidence for the pathway: by sequence model
